Reaction: NADH (MNXM10) + FAD (MNXM1364149) = FADH2 (MNXM1105762) + H(+) (MNXM1) + NAD(+) (MNXM8)
Mass and charge balanced.
Compounds:
- NADH (MNXM10; chebi:57945), C21H27N7O14P2, charge -2, SMILES NC(=O)C1=CN([C@@H]2O[C@H](COP(=O)([O-])OP(=O)([O-])OC[C@H]3O[C@@H](N4C=NC5=C4N=CN=C5N)[C@H](O)[C@@H]3O)[C@@H](O)[C@H]2O)C=CC1
- FAD (MNXM1364149; chebi:57692), C27H33N9O15P2, charge 0, SMILES CC1=CC2=C(C=C1C)N(C[C@H](O)[C@H](O)[C@H](O)COP(=O)(O)OP(=O)(O)OC[C@H]1O[C@@H](N3C=NC4=C3N=CN=C4N)[C@H](O)[C@@H]1O)C1=NC(=O)NC(=O)C1=N2
- FADH2 (MNXM1105762; chebi:58307), C27H33N9O15P2, charge -2, SMILES CC1=CC2=C(C=C1C)N(C[C@H](O)[C@H](O)[C@H](O)COP(=O)([O-])OP(=O)([O-])OC[C@H]1O[C@@H](N3C=NC4=C3N=CN=C4N)[C@H](O)[C@@H]1O)C1=C(N2)C(=O)NC(=O)N1
- H(+) (MNXM1; mnx:PROTON), H, charge 1, SMILES [H+]
- NAD(+) (MNXM8; chebi:57540), C21H26N7O14P2, charge -1, SMILES NC(=O)C1=CC=C[N+]([C@@H]2O[C@H](COP(=O)([O-])OP(=O)([O-])OC[C@H]3O[C@@H](N4C=NC5=C4N=CN=C5N)[C@H](O)[C@@H]3O)[C@@H](O)[C@H]2O)=C1

The same reaction in each source database:
- BiGG: Flavin adenine dinucleotide reduced + Nicotinamide adenine dinucleotide = Flavin adenine dinucleotide oxidized + H+ + Nicotinamide adenine dinucleotide - reduced
- KEGG: FADH2 + NAD+ <=> FAD + NADH + H+
- MetaCyc: FADH2 + NAD+ <= FAD + NADH + 2 H+
- Rhea: FADH2 + NAD(+) = FAD + NADH + 2 H(+)
- SABIO-RK: NADH + H+ + FAD = NAD+ + FADH2
- ModelSEED: NADH + FAD + H+ = NAD + FADH2
- VMH: h + Nicotinamide adenine dinucleotide - reduced + Flavin adenine dinucleotide oxidized => Nicotinamide adenine dinucleotide + Flavin adenine dinucleotide reduced

Names: FAD reductase; FADH2:NAD+ oxidoreductase; FAD reductase (NADH); NADH-FAD reductase; NADH-dependent FAD reductase; NADH:FAD oxidoreductase; NADH:flavin adenine dinucleotide oxidoreductase; R09748; phenol 2-monooxygenase (NADPH); flavin reductase (NADH); FAD reductase [NAD(P)H]
EC numbers: 1.1.1; 1.14.13; 1.14.13.7 (phenol 2-monooxygenase (NADPH)); 1.5.1; 1.5.1.36 (flavin reductase (NADH)); 1.5.1.37 (FAD reductase (NADH)); 1.5.1.45 (FAD reductase [NAD(P)H]); 1.6.99.3 (Deleted entry)
Source identifiers: BiGG FADRx, KEGG R09748, MetaCyc RXN-8506, Rhea 30147, SABIO-RK 7290, ModelSEED rxn08458, VMH FADRx, VMH RE3347C
MetaNetX MNXR192650
